Regulation of the mTORC1 signaling via ubiquitination and deubiquitnation of SESN2 by RNF167 and STAMBPL1 (Human)
GO-CAM causal activity model. Organism: Homo sapiens.
Gene products: NPRL2, RNF167, SESN2, STAMBPL1, WDR24

Activities:
1. L-leucine binding, enabled by SESN2 [PMID 26449471, PMID 26586190]
   occurs in: lysosomal membrane [PMID 15105503]
   part of: positive regulation of TORC1 signaling (part of cellular response to L-leucine) [PMID 26449471, PMID 26586190]
   directly negatively regulates (-) step 4 (SESN2 protein sequestering activity) [PMID 26449471, PMID 26586190]; step 3 (RNF167 ubiquitin-protein transferase activity) [PMID 26449471, PMID 26586190]
   directly positively regulates (+) step 2 (STAMBPL1 K63-linked deubiquitinase activity) [PMID 26449471, PMID 26586190]

2. K63-linked deubiquitinase activity, enabled by STAMBPL1 [PMID 35114100]
   input: SESN2 [PMID 35114100]
   part of: positive regulation of TORC1 signaling (part of cellular response to L-leucine) [PMID 35114100]
   directly negatively regulates (-) step 4 (SESN2 protein sequestering activity) [PMID 35114100]

3. ubiquitin-protein transferase activity, enabled by RNF167 [PMID 35114100]
   input: SESN2 [PMID 35114100]
   occurs in: lysosomal membrane [PMID 35114100]
   part of: protein K63-linked ubiquitination (part of negative regulation of TORC1 signaling (part of cellular response to leucine starvation)) [PMID 35114100]
   directly positively regulates (+) step 4 (SESN2 protein sequestering activity) [PMID 35114100]

4. protein sequestering activity, enabled by SESN2 [PMID 26586190]
   input: GATOR2 complex [PMID 35114100]
   occurs in: cytoplasm [PMID 15105503]
   part of: negative regulation of TORC1 signaling (part of cellular response to leucine starvation) [PMID 35114100]
   directly negatively regulates (-) step 5 (WDR24 ubiquitin protein ligase activity) [PMID 26586190]

5. ubiquitin protein ligase activity, enabled by WDR24 [PMID 36528027]
   input: NPRL2 [PMID 36528027]
   occurs in: lysosomal membrane [PMID 28199306]
   part of: protein K6-linked ubiquitination (part of positive regulation of TORC1 signaling (part of cellular response to nutrient levels)) [PMID 36528027]